Obiltoxaximab (USAN/INN)
KEGG drug D10776
Also called: Anthim (TN)

Properties:
  Formula: C6444H9994N1734O2022S44
  Exact mass: 145430.0222
  Mol weight: 145519.65
  Type: Peptide Monoclonal antibody
  Sequence: (Heavy chain) QVQLQQSGPE LKKPGASVKV SCKDSGYAFS SSWMNWVRQA PGQGLEWIGR IYPGDGDTNY NGKFQGRVTI TADKSSSTAY MELSSLRSED TAVYFCARSG LLRYAMDYWG QGTLVTVSSA STKGPSVFPL APSSKSTSGG TAALGCLVKD YFPEPVTVSW NSGALTSGVH TFPAVLQSSG LYSLSSVVTV PSSSLGTQTY ICNVNHKPSN TKVDKKVEPK SCDKTHTCPP CPAPELLGGP SVFLFPPKPK DTLMISRTPE VTCVVVDVSH EDPEVKFNWY VDGVEVHNAK TKPREEQYNS TYRVVSVLTV LHQDWLNGKE YKCKVSNKAL PAPIEKTISK AKGQPREPQV YTLPPSRDEL TKNQVSLTCL VKGFYPSDIA VEWESNGQPE NNYKTTPPVL DSDGSFFLYS KLTVDKSRWQ QGNVFSCSVM HEALHNHYTQ KSLSLSPGK (Light chain) DIQMTQSPSS LSASVGDRVT ITCRASQDIR NYLNWYQQKP GKAVKLLIYY TSRLLPGVPS RFSGSGSGTD YSLTISSQEQ EDIGTYFCQQ GNTLPWTFGQ GTKVEIRRTV AAPSVFIFPP SDEQLKSGTA SVVCLLNNFY PREAKVQWKV DNALQSGNSQ ESVTEQDSKD STYSLSSTLT LSKADYEKHK VYACEVTHQG LSSPVTKSFN RGEC (Disulfide bridge: H22-H96, H146-H202, H222-L214, H228-H'228, H231-H'231, H263-H323, H369-H427, H'22-H'96, H'146-H'202, H'222-L'214, H'263-H'323, H'369-H'427, L23-L88, L134-L194, L'23-L'88, L'134-L'194)

Efficacy:
  Anti-anthrax, Antitoxin

Diseases:
  Inhalational anthrax

Targets:
  protective antigen (PA)

Classification:
  Anatomical Therapeutic Chemical (ATC) classification > J ANTIINFECTIVES FOR SYSTEMIC USE > J06 IMMUNE SERA AND IMMUNOGLOBULINS > J06B IMMUNOGLOBULINS > J06BC Antibacterial monoclonal antibodies > J06BC04 Obiltoxaximab
  New drug approvals in the USA [br08319.html] > New molecular entities and new therapeutic biological products
  New drug approvals in Europe [br08329.html] > European public assessment reports (EPAR) authorised medicine
  New drug approvals in the USA, Europe and Japan [br08328.html] > Approval dates by FDA, EMA and PMDA

Comment:
  Treatment of exposure to Bacillus anthracis spores
  ATC code: J06BC04
  Product: D10776<US>

Cross-references:
  CAS: 1351337-07-9
  PubChem: 313046634
